Relations of Homo sapiens SNRPG in Comparative Toxicogenomics Database, through Pathway Commons
Gene-to-gene relations here were derived automatically, often by joining two papers through a shared chemical. They need not mean that one gene acts on the other.

SNRPG has its expression controlled by INS [PMID 28628672].
SNRPG has its state changed by AQP7 [PMID 11972053, 32406909]; AQP9 [PMID 11972053, 19341753, 32406909]; AS3MT [PMID 28537708, 32406909]; CTSL [PMID 23968587, 32406909]; GSTO1 [PMID 16930657, 32406909]; PNP [PMID 12928150, 19248796, 32406909]; SLCO1B1 [PMID 16479312, 32406909].
SNRPG is affected by 3-isobutyl-1-methyl-7H-xanthine [PMID 28628672]; 4,4'-sulfonyldiphenol [PMID 28628672, 34186270]; CD437 [PMID 12958071]; arsenite(3-) [PMID 32406909]; benzo[a]pyrene [PMID 27901495]; bisphenol A [PMID 29275510, 30903817, 34186270, 35598803]; bisphenol F [PMID 34186270]; chloropicrin [PMID 26352163]; cisplatin [PMID 27594783]; cobalt dichloride [PMID 19376846]; copper(II) sulfate [PMID 19549813]; dexamethasone [PMID 28628672]; diuron [PMID 35967413]; ethanol [PMID 23378141, 29432896]; fulvestrant [PMID 31601247]; hydralazine [PMID 17183730]; indometacin [PMID 28628672]; ivermectin [PMID 32959892]; lead(0) [PMID 28903495]; pinosylvin [PMID 23333577]; pyrimidifen [PMID 33512557]; ribonucleotide; rotenone [PMID 33512557]; sodium arsenite [PMID 28595984, 29361514, 34032870]; testosterone [PMID 33359661].
SNRPG is affected by valproic acid [PMID 17183730, 23179753].
SNRPG is in a complex with G3BP1.